Pathway figure: E3 ubiquitin ligases regulating the TGFB signaling pathway
Paper: Ubiquitin-Dependent Regulation of TGFβ Signaling in Cancer. Luisa Izzi, et al. Neoplasia. 2006 Aug;8(8):677-688. PMC1601946, F1
Text mining of the figure suggests these Homo sapiens genes: SMURF1, SMURF2, WWP1, ITCH, SMAD4, APC

Caption: E3 ubiquitin ligases regulating the TGFβ signaling pathway. HECT domain, RING type, and U-box E3 ubiquitin ligases regulate both basal levels and activated components of the TGFβ signaling pathway. Black arrows illustrate TGFβ signal transduction. Positive (green arrows) and negative (red arrows) regulation of TGFβ signaling components by the ubiquitin/proteosome pathway are also indicated.
